MNXR160586: Poly 3 hydroxyalkanoate depolymerase C121d6

Reaction: C121d5 Medium chain length Polyhydroxyalkanoate + H2O = Pre existent Polyhydroxyalkanoate granule + 3 Hydroxydodecanoic 6 en acid
Not balanced or not checked.

The same reaction in each source database:
- BiGG PHADPC121d6 (Poly 3 hydroxyalkanoate depolymerase C121d6): H+ + Pre existent Polyhydroxyalkanoate granule + 3 Hydroxydodecanoic 6 en acid = H2O H2O + C121d5 Medium chain length Polyhydroxyalkanoate
